MNXR188157: Gp4G hydrolase

Reaction: P(1),P(4)-bis(5'-guanosyl) tetraphosphate (MNXM1102064) + H2O (WATER) = 2 GDP (MNXM1103285) + 2 H(+) (MNXM1)
Mass and charge balanced.
Compounds:
- P(1),P(4)-bis(5'-guanosyl) tetraphosphate (MNXM1102064; chebi:57553), C20H24N10O21P4, charge -4, SMILES NC1=NC2=C(N=CN2[C@@H]2O[C@H](COP(=O)([O-])OP(=O)([O-])OP(=O)([O-])OP(=O)([O-])OC[C@H]3O[C@@H](N4C=NC5=C4N=C(N)NC5=O)[C@H](O)[C@@H]3O)[C@@H](O)[C@H]2O)C(=O)N1
- H2O (WATER; mnx:WATER), H2O, charge 0, SMILES [H]O[H]
- GDP (MNXM1103285; chebi:58189), C10H12N5O11P2, charge -3, SMILES NC1=NC2=C(N=CN2[C@@H]2O[C@H](COP(=O)([O-])OP(=O)([O-])[O-])[C@@H](O)[C@H]2O)C(=O)N1
- H(+) (MNXM1; mnx:PROTON), H, charge 1, SMILES [H+]
EC numbers: 3.6.1.41 (bis(5'-nucleosyl)-tetraphosphatase (symmetrical))

The same reaction in each source database:
- BiGG GP4GH (Gp4G hydrolase): 2 GDP C10H12N5O11P2 + 2 H+ = P1,P4-Bis(5'-guanosyl) tetraphosphate + H2O H2O
- Rhea 30203: P(1),P(4)-bis(5'-guanosyl) tetraphosphate + H2O = 2 GDP + 2 H(+)
- ModelSEED rxn08667 (Gp4G hydrolase; GP4GH): H2O + GppppG = 2 GDP
